(R)-mevalonate biosynthesis in Arabidopsis thaliana (Mouse-ear cress)

Class: Metabolic intermediate biosynthesis

Sub-pathway: (R)-mevalonate from acetyl-CoA
Step 1 of 3: Acetyl-CoA acetyltransferase 1, gene ACCT1 (At5g47720), UniProt Q9FIK7, EC 2.3.1.9
  2 acetyl-CoA => acetoacetyl-CoA + CoA [RHEA:21036] PMID:22332816
  Location: Cytoplasm. Peroxisome
  Function: Catalyzes the condensation of two molecules of acetyl-CoA to produce acetoacetyl-CoA.
  Evidence for the pathway: curator inference
Step 1 of 3: Acetyl-CoA acetyltransferase 2, gene ACCT2 (At5g48230), UniProt Q8S4Y1, EC 2.3.1.9
  2 acetyl-CoA => acetoacetyl-CoA + CoA [RHEA:21036] PMID:22332816
  Location: Cytoplasm. Peroxisome
  Evidence for the pathway: curator inference
Step 2 of 3: Hydroxymethylglutaryl-CoA synthase, gene HMGS (At4g11820), UniProt P54873, EC 2.3.3.10
  acetoacetyl-CoA + acetyl-CoA + H2O = (3S)-3-hydroxy-3-methylglutaryl-CoA + CoA + H(+) [RHEA:10188] PMID:8566777
  Function: This enzyme condenses acetyl-CoA with acetoacetyl-CoA to form HMG-CoA, which is the substrate for HMG-CoA reductase. Devoided of acetoacetyl-CoA thiolase (AACT) activity. Required for the development of both tapetosomes and elaioplasts in tapetal cells and for pollen viability during pollen tube elongation.
Step 3 of 3: 3-hydroxy-3-methylglutaryl-coenzyme A reductase 1, gene HMG1 (At1g76490), UniProt P14891, EC 1.1.1.34
  (R)-mevalonate + 2 NADP(+) + CoA = (3S)-3-hydroxy-3-methylglutaryl-CoA + 2 NADPH + 2 H(+) [RHEA:15989]
  Regulation: Regulated at the post-translational level in response to alterations of sphingolipid and sterol biosynthetic pathways. Negatively regulated by a PP2A-dependent dephosphorylation occurring at a site different than Ser-577. Completely inhibited by mevinolin (IC(50) = 12.5 nM). Reversibly inactivated by phosphorylation at Ser-577 by spinach or Brassica oleracea HMGR kinases in a cell-free system (PubMed:10318703, PubMed:7588795). Down-regulated by KIN10 through its phosphorylation at Ser-577 (PubMed:28263378).
  Location: [Isoform Short]: Endoplasmic reticulum membrane; Multi-pass membrane protein. [Isoform Long]: Endoplasmic reticulum membrane; Multi-pass membrane protein
  Function: Catalyzes the synthesis of mevalonate, the specific precursor of all isoprenoid compounds present in plants.
Step 3 of 3: 3-hydroxy-3-methylglutaryl-coenzyme A reductase 2, gene HMG2 (At2g17370), UniProt P43256, EC 1.1.1.34
  (R)-mevalonate + 2 NADP(+) + CoA = (3S)-3-hydroxy-3-methylglutaryl-CoA + 2 NADPH + 2 H(+) [RHEA:15989]
  Regulation: Regulated at the post-translational level in response to alterations of the sphingolipid and the sterol biosynthetic pathways.
  Location: Endoplasmic reticulum membrane; Multi-pass membrane protein
  Function: Catalyzes the synthesis of mevalonate. The specific precursor of all isoprenoid compounds present in plants.
